Herrgård2008_MetabolicNetwork_Yeast (BioModels MODEL0072364382): Pyruvate Metabolism
Organism: Saccharomyces cerevisiae
28 reactions.

1. alcohol dehydrogenase, reverse rxn (acetaldehyde -> ethanol), mitochondrial (184), EC 1.1.1.1
   Acetaldehyde + H+ + NADH <-> Ethanol + NAD+  (mitochondrion)
   Evidence: PMID 12499363

2. aldehyde dehydrogenase (acetylaldehyde, NAD), mitochondrial (191), EC 1.2.1.3
   Acetaldehyde + H2O + NAD+ <-> Acetate + 2 H+ + NADH  (mitochondrion)
   Evidence: PMID 15256563

3. acetyl-CoA hydrolase, mitochondrial (98), EC 3.1.2.1
   Acetyl-CoA + H2O <-> Acetate + CoA + H+  (mitochondrion)

4. acetyl-CoA synthetase (117), EC 6.2.1.1
   Acetate + ATP + CoA <-> Acetyl-CoA + AMP + Diphosphate  (mitochondrion)

5. homocitrate synthase (722)
   Acetyl-CoA + 2-Oxoglutarate + H2O <-> CoA + H+ + 2-Hydroxybutane-1,2,4-tricarboxylate  (mitochondrion)

6. aldehyde dehydrogenase (acetylaldehyde, NADP), mitochondrial (193), EC 1.2.1.3
   Acetaldehyde + H2O + NADP+ <-> Acetate + 2 H+ + NADPH  (mitochondrion)
   Evidence: PMID 15256563

7. aldehyde dehydrogenase (acetylaldehyde, NADP), mitochondrial (1376), EC 1.2.1.3
   Acetaldehyde + H2O + NADP+ <-> Acetate + 2 H+ + NADPH  (mitochondrion)
   Evidence: PMID 15256563

8. ITP:ferricytochrome-c 2-oxidoreductase (371), EC 1.1.2.4
   D-Lactate + 2 Ferricytochrome c <-> 2 H+ + Pyruvate + 2 Ferrocytochrome c  (mitochondrion)

9. (S)-Lactate:ferricytochrome-c 2-oxidoreductase (815), EC 1.1.2.3
   L-Lactate [cytoplasm] + 2 Ferricytochrome c [mitochondrion] <-> Pyruvate [cytoplasm] + 2 H+ [mitochondrion] + 2 Ferrocytochrome c [mitochondrion]

10. (R)-Lactate:ferricytochrome-c 2-oxidoreductase (1435), EC 1.1.2.4
   D-Lactate + 2 Ferricytochrome c <-> 2 H+ + Pyruvate + 2 Ferrocytochrome c  (mitochondrion)

11. (S)-Lactate:ferricytochrome-c 2-oxidoreductase (1574), EC 1.1.2.3
   L-Lactate [cytoplasm] + 2 Ferricytochrome c [mitochondrion] <-> Pyruvate [cytoplasm] + 2 H+ [mitochondrion] + 2 Ferrocytochrome c [mitochondrion]

12. pyruvate decarboxylase (1119), EC 4.1.1.1
   H+ + Pyruvate <-> Acetaldehyde + CO2  (cytoplasm)

13. alcohol dehydrogenase, forward rxn (ethanol -> acetaldehyde) (182), EC 1.1.1.1
   Ethanol + NAD+ <-> Acetaldehyde + H+ + NADH  (cytoplasm)
   Evidence: PMID 12702265

14. alcohol dehydrogenase, reverse rxn (acetaldehyde -> ethanol) (183), EC 1.1.1.1
   Acetaldehyde + H+ + NADH <-> Ethanol + NAD+  (cytoplasm)
   Evidence: PMID 12499363

15. alcohol dehydrogenase (ethanol) (185), EC 1.1.1.284
   Ethanol + NAD+ <-> Acetaldehyde + H+ + NADH  (cytoplasm)

16. aldehyde dehydrogenase (acetaldehyde, NADP) (192), EC 1.2.1.3
   Acetaldehyde + H2O + NADP+ <-> Acetate + 2 H+ + NADPH  (cytoplasm)
   Evidence: PMID 15256563

17. acetyl-CoA synthetase (116), EC 6.2.1.1
   Acetate + ATP + CoA <-> Acetyl-CoA + AMP + Diphosphate  (cytoplasm)
   Evidence: PMID 8910545

18. acetyl-CoA synthetase (1336), EC 6.2.1.1
   Acetate + ATP + CoA <-> Acetyl-CoA + AMP + Diphosphate  (cytoplasm)
   Evidence: PMID 8910545

19. pyruvate decarboxylase (acetoin-forming) (1120), EC 4.1.1.1
   Acetaldehyde + H+ + Pyruvate <-> (R)-Acetoin + CO2  (cytoplasm)
   Evidence: PMID 12902239

20. pyruvate decarboxylase (acetoin-forming) (1683), EC 4.1.1.1
   Acetaldehyde + H+ + Pyruvate <-> (R)-Acetoin + CO2  (cytoplasm)
   Evidence: PMID 12902239

21. pyruvate decarboxylase (acetoin-forming) (1684), EC 4.1.1.1
   Acetaldehyde + H+ + Pyruvate <-> (R)-Acetoin + CO2  (cytoplasm)
   Evidence: PMID 12902239

22. alcohol dehydrogenase, reverse rxn (acetaldehyde -> ethanol) (1371), EC 1.1.1.1
   Acetaldehyde + H+ + NADH <-> Ethanol + NAD+  (cytoplasm)
   Evidence: PMID 12499363

23. alcohol dehydrogenase, reverse rxn (acetaldehyde -> ethanol) (1372), EC 1.1.1.1
   Acetaldehyde + H+ + NADH <-> Ethanol + NAD+  (cytoplasm)
   Evidence: PMID 12499363

24. pyruvate decarboxylase (1681), EC 4.1.1.1
   H+ + Pyruvate <-> Acetaldehyde + CO2  (cytoplasm)

25. pyruvate decarboxylase (1682), EC 4.1.1.1
   H+ + Pyruvate <-> Acetaldehyde + CO2  (cytoplasm)

26. formaldehyde dehydrogenase (516), EC 1.1.1.284
   Formaldehyde + Reduced glutathione + NAD+ <-> S-Formylglutathione + H+ + NADH  (cytoplasm)

27. homocitrate synthase (723), EC 2.3.3.14
   Acetyl-CoA + 2-Oxoglutarate + H2O <-> CoA + H+ + 2-Hydroxybutane-1,2,4-tricarboxylate  (nucleus)

28. homocitrate synthase (1547), EC 2.3.3.14
   Acetyl-CoA + 2-Oxoglutarate + H2O <-> CoA + H+ + 2-Hydroxybutane-1,2,4-tricarboxylate  (nucleus)